Candidate Homo sapiens genes, from OCR of the figure and alias matching: ATF6, XBP1, ATF4, BCL2, BAX

Caption: ER stress and apoptosis. In the ER stress-induced apoptotic pathway, ATF6, IRE1, and ATF4 bind and activate the CHOP promoter under ERS conditions. CHOP activation promotes the translocation of caspase-12 into the cytoplasm, initiating a caspase cascade that leads to ERS-dependent apoptosis. CHOP also upregulates the expression of death receptors DR4 and DR5, activating caspase-8 and promoting cell death via the death receptor pathway. In addition, CHOP suppresses the anti-apoptotic expression of BCL2, BCL-XL, and MCL-1, while promoting the expression of pro-apoptotic proteins BAX, BAK, and BH3-only proteins. This facilitates mitochondrial outer membrane permeabilization (MOMP), resulting in the release of cytochrome c and apoptosis-inducing factor (AIF), ultimately leading to programmed cell death
Paper: Oxidative stress and endoplasmic reticulum stress in acute kidney injury: mechanistic crosstalk and therapeutic modulation. Xiaoqi Xu, et al. Front Med (Lausanne). 2026 May 01;13(NA). PMC13175873, F2
Pathway figure: ER stress and apoptosis
